# DDX17
Type: protein
Organism: Homo sapiens
Identifier: Q92841
Protein name: Probable ATP-dependent RNA helicase DDX17

Targets:
1. DDX17 up-regulates the activity of Microprocessor complex (complex) by binding. PMID 26045258
2. DDX17 is a component of RNA helicases DDX5/DDX17 (complex). PMID 17011493